SCML2 (Scm polycomb group protein like 2)
Homo sapiens, PhosphoSitePlus regulatory sites

Protein type: Transcription factor
UniProt: Q9UQR0

Modified sites with a known effect (5):
- K123 monomethylation: QPVGTCEkEGDLLQP | domain MBT | function: molecular association, regulation | protein binding: L3MBTL iso4 (induced) | PMID 23583077
- T305 phosphorylation: SSSVKNItPRKKGPN | domain RBR | process: cell cycle regulation | PMID 24358021
- S511 phosphorylation: VPYVVPLsPKLPKTK | process: cell cycle regulation | PMID 24358021
- S570 phosphorylation: MYIHTSVsQDFSRSV | function: protein stabilization; molecular association, regulation | protein binding: DDB1 (disrupted) | PMID 37353627
- S590 phosphorylation: SPLVGDIsPKSSPHE | process: cell cycle regulation | PMID 24358021
